DEF6: innate immunity interactions
Curated in InnateDB. Organism: Homo sapiens.

- APP interacts with DEF6 (physical association). protein array, PMID 21832049
- IRF4 interacts with DEF6 (physical association). two hybrid, PMID 12651066